# Glyceraldehyde-3-phosphate dehydrogenase (gene GAP, UniProt Q2NEN0, HMDBP13197); also called GAPDH, NAD(P)-dependent glyceraldehyde-3-phosphate dehydrogenase

Organism: Methanosphaera stadtmanae DSM 3091
EC: 1.2.1.59
Domains: Gp_dh_C (PF02800), DapB_N (PF01113)

## Reactions
reaction R01061 (experimental data)

## Pathways
Biosynthesis of amino acids (map01230); Biosynthesis of secondary metabolites (map01110); Carbon metabolism (map01200); glycolysis; Glycolysis / Gluconeogenesis (map00010); Microbial metabolism in diverse environments (map01120)

## Gene Ontology
Biological process: glycolysis; lysine biosynthetic process via diaminopimelate
Cellular component: cytoplasm
Molecular function: glyceraldehyde-3-phosphate dehydrogenase (NADP+) (phosphorylating) activity; 4-hydroxy-tetrahydrodipicolinate reductase; glyceraldehyde-3-phosphate dehydrogenase (NAD+) (phosphorylating) activity; NADP binding; NAD binding

## References
PMID 16385054